# Smurf2 (SMAD specific E3 ubiquitin protein ligase 2)

Organism: Rattus norvegicus
Source: UbiBrowser, known E3 ligase substrates

E3 family: HECT

Substrates (2):
- Ezh2 (enhancer of zeste 2 polycomb repressive complex 2 subunit): Inhibition of Smurf2 translation by miR-322/503 protects from ischemia-reperfusion injury by modulating EZH2/Akt/GSK3beta signaling.; PMID 30649914
- Skil (SKI-like proto-oncogene): PMID 28447757
